Organism: Homo sapiens

Regulation collected from pathway and interaction resources:
- MPG (DNA-3-methyladenine glycosylase) inhibits [this gene product] [SIGNOR; PMID 22613722]
- AR (Androgen receptor) regulates transcription of [this gene product] [HTRIdb; PMID 20610535]
- E2F4 (Transcription factor E2F4) regulates transcription of [this gene product] [HTRIdb; PMID 17531812]
- hsa-miR-34b-3p targets the mRNA of [this gene product] [miRTarBase; PMID 28012229]
- hsa-miR-3941 targets the mRNA of [this gene product] [miRTarBase; PMID 28012229]
- Binding partners, no direction known: MID1 [BioGRID, HINT, HPRD, HuRI, IntAct, Lit-BM-17; PMID 22194938, 11371618, 11685209, 11806752, 16434393, 22613722, 23740247, 26496610, 28548391, 29499308, 33961781, 32296183, 20092282, 21454489, 24484909]; MID2 [HINT, HPRD, Lit-BM-17, SPIKE; PMID 11685209, 16434393, 33961781, 11806752, 16713569]; PPP2CB [HINT, InnateDB, IntAct; PMID 19156129, 26496610, 27880917, 33961781, 35271311, 9647778]; PPP4C [HINT, HPRD, HuRI, InnateDB, IntAct, Lit-BM-17; PMID 16769727, 18614045, 18715871, 19156129, 26496610, 27880917, 33961781, 9647778, 32296183, 16085932]; PPP6C [HINT, HPRD, HuRI, InnateDB, IntAct, Lit-BM-17; PMID 18186651, 24255178, 26496610, 28330616, 33961781, 9647778, 32296183, 16085932]

Intercellular roles and location: intracellular
NetPath pathways: Prolactin

Target: IGBP1
Identifier: P78318
Protein name: Immunoglobulin-binding protein 1